A KEGG ortholog group

[Reactions catalysed]
Geranylgeranyl diphosphate <=> (-)-Kolavenyl diphosphate (R11869)

[Pathways]
Diterpenoid biosynthesis (map00904)
Biosynthesis of secondary metabolites (map01110)

[Functional classification]
Enzymes > 5. Isomerases > 5.5  Intramolecular lyases > 5.5.1  Intramolecular lyases (only sub-subclass identified to date) > 5.5.1.28  this ortholog

This ortholog is (-)-kolavenyl diphosphate synthase.
KEGG ortholog K22948
EC: 5.5.1.28

[References]
Hansen NL et al. The terpene synthase gene family in Tripterygium wilfordii harbors a labdane-type diterpene synthase among the monoterpene synthase TPS-b subfamily. Plant J 89:429-441 (2017) doi:10.1111/tpj.13410
Chen X et al. A (-)-kolavenyl diphosphate synthase catalyzes the first step of salvinorin A biosynthesis in Salvia divinorum. J Exp Bot 68:1109-1122 (2017) doi:10.1093/jxb/erw493
